Organism: Saccharomyces cerevisiae S288C
Source: Saccharomyces Genome Database

Targets (44):
- YRO2 (YBR054W), Yro2p: microarray RNA expression level
- AAC3 (YBR085W), ADP/ATP carrier protein AAC3: chromatin immunoprecipitation-chip, cellular response to heat
- GLK1 (YCL040W), glucokinase: microarray RNA expression level
- YCL042W, uncharacterized protein: microarray RNA expression level
- HSP30 (YCR021C), Hsp30p: microarray RNA expression level
- STP4 (YDL048C), Stp4p: microarray RNA expression level
- TPS2 (YDR074W), trehalose-phosphatase TPS2: microarray RNA expression level
- MSS116 (YDR194C), ATP-dependent RNA helicase: microarray RNA expression level
- RSM28 (YDR494W), mitochondrial 37S ribosomal protein mS46 RSM28: microarray RNA expression level
- SPI1 (YER150W), Spi1p: microarray RNA expression level
- DCV1 (YFR012W), Dcv1p: microarray RNA expression level
- GSY1 (YFR015C), glycogen (starch) synthase GSY1: microarray RNA expression level
- SPR3 (YGR059W), septin SPR3: microarray RNA expression level
- TPO2 (YGR138C), spermine transporter: microarray RNA expression level
- SOL4 (YGR248W), 6-phosphogluconolactonase SOL4: microarray RNA expression level
- RIE1 (YGR250C), Rie1p: microarray RNA expression level
- AIM17 (YHL021C), Aim17p: microarray RNA expression level
- LEU5 (YHR002W), coenzyme A transporter: chromatin immunoprecipitation-chip, cellular response to heat
- SPL2 (YHR136C), Spl2p: chromatin immunoprecipitation-chip, cellular response to heat
- YJL022W: microarray RNA expression level
- YJR114W: microarray RNA expression level
- PRY2 (YKR013W), sterol-binding protein: chromatin immunoprecipitation-chip, cellular response to heat
- NFT1 (YKR103W), putative multidrug transporter NFT1: microarray RNA expression level
- HSP104 (YLL026W), chaperone ATPase HSP104: microarray RNA expression level
- YLR252W: microarray RNA expression level
- YLR297W, uncharacterized protein: microarray RNA expression level
- EXG1 (YLR300W), glucan 1,3-beta-glucosidase: chromatin immunoprecipitation-chip, cellular response to heat
- CDA1 (YLR307W), chitin deacetylase CDA1: microarray RNA expression level
- YLR466C-B: chromatin immunoprecipitation-chip, cellular response to heat
- TSL1 (YML100W), trehalose 6-phosphate synthase/phosphatase complex subunit: microarray RNA expression level
- PHO84 (YML123C), phosphate transporter PHO84: chromatin immunoprecipitation-chip, cellular response to heat
- AAC1 (YMR056C), ADP/ATP carrier protein AAC1: chromatin immunoprecipitation-chip, cellular response to heat
- YPK2 (YMR104C), putative protein kinase YPK2: microarray RNA expression level
- GAT2 (YMR136W), Gat2p: microarray RNA expression level
- ATG16 (YMR159C), Atg16p: microarray RNA expression level
- GCV2 (YMR189W), glycine decarboxylase subunit P: chromatin immunoprecipitation-chip, cellular response to heat
- FMP42 (YMR221C), Fmp42p: chromatin immunoprecipitation-chip, cellular response to heat
- GAD1 (YMR250W), glutamate decarboxylase GAD1: microarray RNA expression level
- YGP1 (YNL160W), Ygp1p: microarray RNA expression level
- PSD1 (YNL169C), phosphatidylserine decarboxylase 1: microarray RNA expression level
- ALG9 (YNL219C), dolichyl-P-Man:Man(6)GlcNAc(2)-PP-dolichol alpha-1,2-mannosyltransferase: chromatin immunoprecipitation-chip, cellular response to heat
- ARG1 (YOL058W), argininosuccinate synthase: chromatin immunoprecipitation-chip, cellular response to heat
- TPO4 (YOR273C), Tpo4p: microarray RNA expression level
- CIP1 (YPL014W), Cip1p: microarray RNA expression level

Regulator: WTM2
Regulator gene: YOR229W, transcriptional modulator
